Transport systems of one family in the Transporter Classification Database (Putative transport proteins).

Putative group 2 homologue (PG2H) in the NCBI protein database. This protein is 501 aas long, and the region of homology is the last (C-terminal) 52 aas (residues 450 - 501).
Example: PG2H of Coprococcus comes
Protein: WP_175305482.1 - hypothetical protein - Coprococcus comes

Together, these records describe The Cercozoan Amoeba Octotrico Peptide Repeat (CAOPR) Family (TC 9.B.412).